Pathway figure: Primary points at which PUFA-based supplements enter the PUFA biosynthetic pathway
Paper: The impact of polyunsaturated fatty acid-based dietary supplements on disease biomarkers in a metabolic syndrome/diabetes population. Tammy C Lee, et al. Lipids Health Dis. 2014;13:196. PMC4290816, F1
Automatic matches of the figure's words to Homo sapiens gene names (unchecked): FADS2, GLA, ELOVL2

Caption: Primary points at which PUFA-based supplements enter the PUFA biosynthetic pathway. The biosynthesis of n-6 and n-3 PUFAs proceeds in parallel pathways utilizing the same set of fatty acid desaturase (FADS) and elongase (ELOVL) enzymes. Components of the dietary oils (Table ) enter as both n-6 (LA, GLA) and n-3 (ALA, SDA, EPA, DPA, and DHA) PUFAs.
